Caption: The right side of the figure shows that binding of NPR-C by CNP or cANF activates Gi proteins, which inhibit adenylyl cyclase (AC) activity via the α subunit of the G protein. This results in a reduction in intracellular cAMP levels and a significant inhibition of ICa,L in cardiomyocytes. The left side of the diagram illustrates the different signalling pathway activated by NPR-C in cardiac fibroblasts. In fibroblasts, the βγ subunits of Gi proteins activate phospholipase C (PLC), which converts PIP2 to diacylglycerol (DAG) (and IP3; not shown). DAG directly activates members of the TRPC subfamily, independently of protein kinase C.
Paper: Natriuretic peptide C receptor signalling in the heart and vasculature. Robert A Rose, et al. J Physiol. 2008 Jan 15;586(Pt 2):353-366. PMC2375602, F3
Pathway figure: Natriuretic peptide C receptor signalling in the heart and vasculature
